Kinetic measurements of one enzymatic reaction
Rattus norvegicus: formyltetrahydrofolate dehydrogenase (EC 1.5.1.6), Aldh1l1 (P28037). Source: Cysteine 707 is involved in the dehydrogenase activity site of rat 10-formyltetrahydrofolate dehydrogenase (PMID 7822273).
  - forward direction; tissue liver; recombinant; pH 7.8, 30 °C; concentration(10-Formyltetrahydrofolate) 5e-07 to 1.8e-05 M, concentration(unknown compound) 0.001 mg/ml, Km(10-Formyltetrahydrofolate) 1.05e-05 M, Vmax 1.583e-05 mol s^-1 g^-1
  - forward direction; tissue liver; concentration(Enzyme) 0.001 mg/ml, Km(10-Formyltetrahydrofolate) 1.09e-05 M, Vmax 1.417e-05 mol s^-1 g^-1, concentration(10-Formyltetrahydrofolate) 5e-07 to 1.8e-05 M
Sus scrofa: formyltetrahydrofolate dehydrogenase (EC 1.5.1.6).
  - forward direction; rate law Michaelis-Menten; pH 7.7, 30 °C; Km(10-Formyltetrahydrofolate) 7e-06 M, concentration(NADP+) 0.0001 M, concentration(10-Formyltetrahydrofolate) 0 to 7.5e-05 M, Vmax 8.5e-06 katal g^-1
  - forward direction; rate law Product inhibition; pH 7.7, 30 °C; concentration(NADP+) 0.0001 M, Ki(5,6,7,8-Tetrahydrofolate) 1e-06 M, Vmax 8.5e-06 katal g^-1, concentration(10-Formyltetrahydrofolate) 7.5e-05 M

Reaction: H2O + NADP+ + 10-Formyltetrahydrofolate <-> H+ + NADPH + CO2 + 5,6,7,8-Tetrahydrofolate (SABIO-RK)